CXCR6: innate immunity interactions
Curated in InnateDB. Organism: Homo sapiens.

- GATA3 physically associates with the CXCR6 gene (physical association; CXCR6 DNA). chromatin immunoprecipitation assay, T-helper 1 cell, peripheral blood, PMID 23232398
- GATA3 physically associates with the CXCR6 gene (physical association; CXCR6 DNA). chromatin immunoprecipitation assay, T-helper 2 cell, peripheral blood, PMID 23232398
- TBX21 (T-bet) physically associates with the CXCR6 gene (physical association; CXCR6 DNA). chromatin immunoprecipitation assay, T-helper 1 cell, peripheral blood, PMID 23232398